Mir669o (MGI:MGI:3837028)
GO-CAM causal activity model. Organism: Mus musculus.

Other statements:
- Mir669o (part of RISC complex) [direct assay: PMID 23185045]